Reactions of EC class 3.1.14 outside named pathways (BKMS-react)

1. ribonucleate + H2O = ribonucleoside 3'-phosphate
   enzyme: yeast ribonuclease (EC 3.1.14.1)
   note: natural substrates, nucleotide
   ids: MetaCyc 3.1.14.1-RXN
2. ribonucleic acid + H2O = 3'-phosphomononucleotides
   enzyme: yeast ribonuclease (EC 3.1.14.1)
   note: natural substrates, nucleotide
   ids: BRENDA BS93002
3. RNA + H2O = nucleoside 3'-phosphates
   enzyme: yeast ribonuclease (EC 3.1.14.1)
   note: natural substrates, generic, nucleotide
   ids: BRENDA BS364210